antitoxin VapB
KEGG ortholog K18829
Symbol: mvpT, vapB

[Functional classification]
* KEGG Orthology (KO) > Brite Hierarchies > Protein families: signaling and cellular processes > Prokaryotic defense system
* Prokaryotic defense system > Toxin-antitoxin system (TA system) > Type II TA system > VapC-VapB

[Genes in model organisms]
* Synechocystis sp. PCC 6803: ssl1300, vapB

[Cross-references]
* COG: COG4456

[References]
* Winther KS and Gerdes K. Enteric virulence associated protein VapC inhibits translation by cleavage of initiator tRNA. Proc Natl Acad Sci U S A 108:7403-7 (2011) doi:10.1073/pnas.1019587108
